N-desbutyldronedarone
Homo sapiens, Comparative Toxicogenomics Database, MeSH C000609888

Interactions in context:
- CYP1A1 protein results in increased abundance of N-desbutyldronedarone (PMID 29616291)
- [CYP1A1 protein results in increased metabolism of Dronedarone] which results in increased abundance of N-desbutyldronedarone (PMID 29616291)
- CYP2D6 protein results in decreased abundance of N-desbutyldronedarone (PMID 29616291)
- [CYP2D6 protein results in increased metabolism of Dronedarone] which results in decreased abundance of N-desbutyldronedarone (PMID 29616291)
- CYP3A4 protein results in increased abundance of N-desbutyldronedarone (PMID 29616291)
- CYP3A4 protein results in increased chemical synthesis of N-desbutyldronedarone (PMID 31756459)
- [CYP3A4 protein results in increased metabolism of Dronedarone] which results in increased abundance of N-desbutyldronedarone (PMID 29616291)
- [CYP3A4 protein results in increased metabolism of Dronedarone] which results in increased chemical synthesis of N-desbutyldronedarone (PMID 31756459)
- CYP3A5 protein results in increased abundance of N-desbutyldronedarone (PMID 29616291)
- [CYP3A5 protein results in increased metabolism of Dronedarone] which results in increased abundance of N-desbutyldronedarone (PMID 29616291)
